MIBiG BGC0003133: 

Organism: Novosphingobium  sp. ERW19 (NCBI taxon 2726186)
Biosynthetic class: ribosomal, RiPP (RiPP type Lasso peptide; peptidases NLR41352.1; precursor peptide NLR41351.1, core GQAIVELDVSGGNLRFLPGIAAE; other crosslink between residues 1 and 8 (isopeptide bond with threaded tail))
Locus: JABAIC010000014.1, positions 18593-30724. Evidence linking the locus to the compound: Heterologous expression [doi:10.1016/j.jclepro.2022.135136]
Annotation: completeness complete, quality high, entry retired (Missing compound name).

Annotated genes
- NLR41352.1: protease
- NLR41351.1: precursor

References: doi:10.1016/j.jclepro.2022.135136